Curated chemical-gene interactions, Comparative Toxicogenomics Database (part 7 of 12)
Organism: Homo sapiens

- [INS protein co-treated with Dexamethasone co-treated with 1-Methyl-3-isobutylxanthine co-treated with Indomethacin co-treated with the compound] results in decreased expression of NSUN5P1 mRNA (PMID 28628672)
- [INS protein co-treated with Dexamethasone co-treated with 1-Methyl-3-isobutylxanthine co-treated with Indomethacin co-treated with the compound] results in decreased expression of NXF1 mRNA (PMID 28628672)
- [INS protein co-treated with Dexamethasone co-treated with 1-Methyl-3-isobutylxanthine co-treated with Indomethacin co-treated with the compound] results in decreased expression of OBSL1 mRNA (PMID 28628672)
- [INS protein co-treated with Dexamethasone co-treated with 1-Methyl-3-isobutylxanthine co-treated with Indomethacin co-treated with the compound] results in decreased expression of OGA mRNA (PMID 28628672)
- [INS protein co-treated with Dexamethasone co-treated with 1-Methyl-3-isobutylxanthine co-treated with Indomethacin co-treated with the compound] results in decreased expression of OGG1 mRNA (PMID 28628672)
- [INS protein co-treated with Dexamethasone co-treated with 1-Methyl-3-isobutylxanthine co-treated with Indomethacin co-treated with the compound] results in decreased expression of OR10J5 mRNA (PMID 28628672)
- [INS protein co-treated with Dexamethasone co-treated with 1-Methyl-3-isobutylxanthine co-treated with Indomethacin co-treated with the compound] results in decreased expression of OR7E91P mRNA (PMID 28628672)
- [INS protein co-treated with Dexamethasone co-treated with 1-Methyl-3-isobutylxanthine co-treated with Indomethacin co-treated with the compound] results in decreased expression of ORC2 mRNA (PMID 28628672)
- [INS protein co-treated with Dexamethasone co-treated with 1-Methyl-3-isobutylxanthine co-treated with Indomethacin co-treated with the compound] results in decreased expression of ORC6 mRNA (PMID 28628672)
- [INS protein co-treated with Dexamethasone co-treated with 1-Methyl-3-isobutylxanthine co-treated with Indomethacin co-treated with the compound] results in decreased expression of ORM1 mRNA (PMID 28628672)
- [INS protein co-treated with Dexamethasone co-treated with 1-Methyl-3-isobutylxanthine co-treated with Indomethacin co-treated with the compound] results in decreased expression of OSR2 mRNA (PMID 28628672)
- [INS protein co-treated with Dexamethasone co-treated with 1-Methyl-3-isobutylxanthine co-treated with Indomethacin co-treated with the compound] results in decreased expression of PABPC1 mRNA (PMID 28628672)
- [INS protein co-treated with Dexamethasone co-treated with 1-Methyl-3-isobutylxanthine co-treated with Indomethacin co-treated with the compound] results in decreased expression of PARPBP mRNA (PMID 28628672)
- [INS protein co-treated with Dexamethasone co-treated with 1-Methyl-3-isobutylxanthine co-treated with Indomethacin co-treated with the compound] results in decreased expression of PCDHGA12 mRNA (PMID 28628672)
- [INS protein co-treated with Dexamethasone co-treated with 1-Methyl-3-isobutylxanthine co-treated with Indomethacin co-treated with the compound] results in decreased expression of PCDHGA2 mRNA (PMID 28628672)
- [INS protein co-treated with Dexamethasone co-treated with 1-Methyl-3-isobutylxanthine co-treated with Indomethacin co-treated with the compound] results in decreased expression of PCDHGA3 mRNA (PMID 28628672)
- [INS protein co-treated with Dexamethasone co-treated with 1-Methyl-3-isobutylxanthine co-treated with Indomethacin co-treated with the compound] results in decreased expression of PDCD6IP mRNA (PMID 28628672)
- [INS protein co-treated with Dexamethasone co-treated with 1-Methyl-3-isobutylxanthine co-treated with Indomethacin co-treated with the compound] results in decreased expression of PDCD7 mRNA (PMID 28628672)
- [INS protein co-treated with Dexamethasone co-treated with 1-Methyl-3-isobutylxanthine co-treated with Indomethacin co-treated with the compound] results in decreased expression of PDXDC2P mRNA (PMID 28628672)
- [INS protein co-treated with Dexamethasone co-treated with 1-Methyl-3-isobutylxanthine co-treated with Indomethacin co-treated with the compound] results in decreased expression of PDZD8 mRNA (PMID 28628672)
- [INS protein co-treated with Dexamethasone co-treated with 1-Methyl-3-isobutylxanthine co-treated with Indomethacin co-treated with the compound] results in decreased expression of PGBD3 mRNA (PMID 28628672)
- [INS protein co-treated with Dexamethasone co-treated with 1-Methyl-3-isobutylxanthine co-treated with Indomethacin co-treated with the compound] results in decreased expression of PGGHG mRNA (PMID 28628672)
- [INS protein co-treated with Dexamethasone co-treated with 1-Methyl-3-isobutylxanthine co-treated with Indomethacin co-treated with the compound] results in decreased expression of PHF19 mRNA (PMID 28628672)
- [INS protein co-treated with Dexamethasone co-treated with 1-Methyl-3-isobutylxanthine co-treated with Indomethacin co-treated with the compound] results in decreased expression of PHF20L1 mRNA (PMID 28628672)
- [INS protein co-treated with Dexamethasone co-treated with 1-Methyl-3-isobutylxanthine co-treated with Indomethacin co-treated with the compound] results in decreased expression of PHLDB1 mRNA (PMID 28628672)
- [INS protein co-treated with Dexamethasone co-treated with 1-Methyl-3-isobutylxanthine co-treated with Indomethacin co-treated with the compound] results in decreased expression of PIAS1 mRNA (PMID 28628672)
- [INS protein co-treated with Dexamethasone co-treated with 1-Methyl-3-isobutylxanthine co-treated with Indomethacin co-treated with the compound] results in decreased expression of PICALM mRNA (PMID 28628672)
- [INS protein co-treated with Dexamethasone co-treated with 1-Methyl-3-isobutylxanthine co-treated with Indomethacin co-treated with the compound] results in decreased expression of PILRA mRNA (PMID 28628672)
- [INS protein co-treated with Dexamethasone co-treated with 1-Methyl-3-isobutylxanthine co-treated with Indomethacin co-treated with the compound] results in decreased expression of PKD1 mRNA (PMID 28628672)
- [INS protein co-treated with Dexamethasone co-treated with 1-Methyl-3-isobutylxanthine co-treated with Indomethacin co-treated with the compound] results in decreased expression of PLAT mRNA (PMID 28628672)
- [INS protein co-treated with Dexamethasone co-treated with 1-Methyl-3-isobutylxanthine co-treated with Indomethacin co-treated with the compound] results in decreased expression of PLCB1 mRNA (PMID 28628672)
- [INS protein co-treated with Dexamethasone co-treated with 1-Methyl-3-isobutylxanthine co-treated with Indomethacin co-treated with the compound] results in decreased expression of PLEC mRNA (PMID 28628672)
- [INS protein co-treated with Dexamethasone co-treated with 1-Methyl-3-isobutylxanthine co-treated with Indomethacin co-treated with the compound] results in decreased expression of PLEKHA1 mRNA (PMID 28628672)
- [INS protein co-treated with Dexamethasone co-treated with 1-Methyl-3-isobutylxanthine co-treated with Indomethacin co-treated with the compound] results in decreased expression of PLIN3 mRNA (PMID 28628672)
- [INS protein co-treated with Dexamethasone co-treated with 1-Methyl-3-isobutylxanthine co-treated with Indomethacin co-treated with the compound] results in decreased expression of PLIN5 mRNA (PMID 28628672)
- [INS protein co-treated with Dexamethasone co-treated with 1-Methyl-3-isobutylxanthine co-treated with Indomethacin co-treated with the compound] results in decreased expression of PLXNA4 mRNA (PMID 28628672)
- [INS protein co-treated with Dexamethasone co-treated with 1-Methyl-3-isobutylxanthine co-treated with Indomethacin co-treated with the compound] results in decreased expression of PLXNB1 mRNA (PMID 28628672)
- [INS protein co-treated with Dexamethasone co-treated with 1-Methyl-3-isobutylxanthine co-treated with Indomethacin co-treated with the compound] results in decreased expression of PMS2P5 mRNA (PMID 28628672)
- [INS protein co-treated with Dexamethasone co-treated with 1-Methyl-3-isobutylxanthine co-treated with Indomethacin co-treated with the compound] results in decreased expression of PNPLA3 mRNA (PMID 28628672)
- [INS protein co-treated with Dexamethasone co-treated with 1-Methyl-3-isobutylxanthine co-treated with Indomethacin co-treated with the compound] results in decreased expression of POLD1 mRNA (PMID 28628672)
- [INS protein co-treated with Dexamethasone co-treated with 1-Methyl-3-isobutylxanthine co-treated with Indomethacin co-treated with the compound] results in decreased expression of POLH mRNA (PMID 28628672)
- [INS protein co-treated with Dexamethasone co-treated with 1-Methyl-3-isobutylxanthine co-treated with Indomethacin co-treated with the compound] results in decreased expression of POLR3H mRNA (PMID 28628672)
- [INS protein co-treated with Dexamethasone co-treated with 1-Methyl-3-isobutylxanthine co-treated with Indomethacin co-treated with the compound] results in decreased expression of POM121L8P mRNA (PMID 28628672)
- [INS protein co-treated with Dexamethasone co-treated with 1-Methyl-3-isobutylxanthine co-treated with Indomethacin co-treated with the compound] results in decreased expression of POM121 mRNA (PMID 28628672)
- [INS protein co-treated with Dexamethasone co-treated with 1-Methyl-3-isobutylxanthine co-treated with Indomethacin co-treated with the compound] results in decreased expression of POP1 mRNA (PMID 28628672)
- [INS protein co-treated with Dexamethasone co-treated with 1-Methyl-3-isobutylxanthine co-treated with Indomethacin co-treated with the compound] results in decreased expression of POU2F1 mRNA (PMID 28628672)
- [INS protein co-treated with Dexamethasone co-treated with 1-Methyl-3-isobutylxanthine co-treated with Indomethacin co-treated with the compound] results in decreased expression of POU5F1 mRNA (PMID 28628672)
- [INS protein co-treated with Dexamethasone co-treated with 1-Methyl-3-isobutylxanthine co-treated with Indomethacin co-treated with the compound] results in decreased expression of PPARGC1A mRNA (PMID 28628672)
- [INS protein co-treated with Dexamethasone co-treated with 1-Methyl-3-isobutylxanthine co-treated with Indomethacin co-treated with the compound] results in decreased expression of PPP1R3F mRNA (PMID 28628672)
- [INS protein co-treated with Dexamethasone co-treated with 1-Methyl-3-isobutylxanthine co-treated with Indomethacin co-treated with the compound] results in decreased expression of PPP3CA mRNA (PMID 28628672)
- [INS protein co-treated with Dexamethasone co-treated with 1-Methyl-3-isobutylxanthine co-treated with Indomethacin co-treated with the compound] results in decreased expression of PPT2 mRNA (PMID 28628672)
- [INS protein co-treated with Dexamethasone co-treated with 1-Methyl-3-isobutylxanthine co-treated with Indomethacin co-treated with the compound] results in decreased expression of PRINS mRNA (PMID 28628672)
- [INS protein co-treated with Dexamethasone co-treated with 1-Methyl-3-isobutylxanthine co-treated with Indomethacin co-treated with the compound] results in decreased expression of PRKAG2 mRNA (PMID 28628672)
- [INS protein co-treated with Dexamethasone co-treated with 1-Methyl-3-isobutylxanthine co-treated with Indomethacin co-treated with the compound] results in decreased expression of PRKY mRNA (PMID 28628672)
- [INS protein co-treated with Dexamethasone co-treated with 1-Methyl-3-isobutylxanthine co-treated with Indomethacin co-treated with the compound] results in decreased expression of PRRX2 mRNA (PMID 28628672)
- [INS protein co-treated with Dexamethasone co-treated with 1-Methyl-3-isobutylxanthine co-treated with Indomethacin co-treated with the compound] results in decreased expression of PSMD2 mRNA (PMID 28628672)
- [INS protein co-treated with Dexamethasone co-treated with 1-Methyl-3-isobutylxanthine co-treated with Indomethacin co-treated with the compound] results in decreased expression of PTGER2 mRNA (PMID 28628672)
- [INS protein co-treated with Dexamethasone co-treated with 1-Methyl-3-isobutylxanthine co-treated with Indomethacin co-treated with the compound] results in decreased expression of PTMA mRNA (PMID 28628672)
- [INS protein co-treated with Dexamethasone co-treated with 1-Methyl-3-isobutylxanthine co-treated with Indomethacin co-treated with the compound] results in decreased expression of PTPN14 mRNA (PMID 28628672)
- [INS protein co-treated with Dexamethasone co-treated with 1-Methyl-3-isobutylxanthine co-treated with Indomethacin co-treated with the compound] results in decreased expression of RACGAP1 mRNA (PMID 28628672)
- [INS protein co-treated with Dexamethasone co-treated with 1-Methyl-3-isobutylxanthine co-treated with Indomethacin co-treated with the compound] results in decreased expression of RAD51-AS1 mRNA (PMID 28628672)
- [INS protein co-treated with Dexamethasone co-treated with 1-Methyl-3-isobutylxanthine co-treated with Indomethacin co-treated with the compound] results in decreased expression of RAD52 mRNA (PMID 28628672)
- [INS protein co-treated with Dexamethasone co-treated with 1-Methyl-3-isobutylxanthine co-treated with Indomethacin co-treated with the compound] results in decreased expression of RAD54L2 mRNA (PMID 28628672)
- [INS protein co-treated with Dexamethasone co-treated with 1-Methyl-3-isobutylxanthine co-treated with Indomethacin co-treated with the compound] results in decreased expression of RAMP1 mRNA (PMID 28628672)
- [INS protein co-treated with Dexamethasone co-treated with 1-Methyl-3-isobutylxanthine co-treated with Indomethacin co-treated with the compound] results in decreased expression of RASGRP2 mRNA (PMID 28628672)
- [INS protein co-treated with Dexamethasone co-treated with 1-Methyl-3-isobutylxanthine co-treated with Indomethacin co-treated with the compound] results in decreased expression of RBFOX2 mRNA (PMID 28628672)
- [INS protein co-treated with Dexamethasone co-treated with 1-Methyl-3-isobutylxanthine co-treated with Indomethacin co-treated with the compound] results in decreased expression of RBM25 mRNA (PMID 28628672)
- [INS protein co-treated with Dexamethasone co-treated with 1-Methyl-3-isobutylxanthine co-treated with Indomethacin co-treated with the compound] results in decreased expression of RBM39 mRNA (PMID 28628672)
- [INS protein co-treated with Dexamethasone co-treated with 1-Methyl-3-isobutylxanthine co-treated with Indomethacin co-treated with the compound] results in decreased expression of RBM6 mRNA (PMID 28628672)
- [INS protein co-treated with Dexamethasone co-treated with 1-Methyl-3-isobutylxanthine co-treated with Indomethacin co-treated with the compound] results in decreased expression of RC3H1 mRNA (PMID 28628672)
- [INS protein co-treated with Dexamethasone co-treated with 1-Methyl-3-isobutylxanthine co-treated with Indomethacin co-treated with the compound] results in decreased expression of RDH13 mRNA (PMID 28628672)
- [INS protein co-treated with Dexamethasone co-treated with 1-Methyl-3-isobutylxanthine co-treated with Indomethacin co-treated with the compound] results in decreased expression of RETSAT mRNA (PMID 28628672)
- [INS protein co-treated with Dexamethasone co-treated with 1-Methyl-3-isobutylxanthine co-treated with Indomethacin co-treated with the compound] results in decreased expression of RHOV mRNA (PMID 28628672)
- [INS protein co-treated with Dexamethasone co-treated with 1-Methyl-3-isobutylxanthine co-treated with Indomethacin co-treated with the compound] results in decreased expression of RILPL1 mRNA (PMID 28628672)
- [INS protein co-treated with Dexamethasone co-treated with 1-Methyl-3-isobutylxanthine co-treated with Indomethacin co-treated with the compound] results in decreased expression of RPL13A mRNA (PMID 28628672)
- [INS protein co-treated with Dexamethasone co-treated with 1-Methyl-3-isobutylxanthine co-treated with Indomethacin co-treated with the compound] results in decreased expression of RPL13 mRNA (PMID 28628672)
- [INS protein co-treated with Dexamethasone co-treated with 1-Methyl-3-isobutylxanthine co-treated with Indomethacin co-treated with the compound] results in decreased expression of RPL19 mRNA (PMID 28628672)
- [INS protein co-treated with Dexamethasone co-treated with 1-Methyl-3-isobutylxanthine co-treated with Indomethacin co-treated with the compound] results in decreased expression of RPL22L1 mRNA (PMID 28628672)
- [INS protein co-treated with Dexamethasone co-treated with 1-Methyl-3-isobutylxanthine co-treated with Indomethacin co-treated with the compound] results in decreased expression of RPL23AP32 mRNA (PMID 28628672)
- [INS protein co-treated with Dexamethasone co-treated with 1-Methyl-3-isobutylxanthine co-treated with Indomethacin co-treated with the compound] results in decreased expression of RPL32 mRNA (PMID 28628672)
- [INS protein co-treated with Dexamethasone co-treated with 1-Methyl-3-isobutylxanthine co-treated with Indomethacin co-treated with the compound] results in decreased expression of RPLP0 mRNA (PMID 28628672)
- [INS protein co-treated with Dexamethasone co-treated with 1-Methyl-3-isobutylxanthine co-treated with Indomethacin co-treated with the compound] results in decreased expression of RPLP2 mRNA (PMID 28628672)
- [INS protein co-treated with Dexamethasone co-treated with 1-Methyl-3-isobutylxanthine co-treated with Indomethacin co-treated with the compound] results in decreased expression of RPS18 mRNA (PMID 28628672)
- [INS protein co-treated with Dexamethasone co-treated with 1-Methyl-3-isobutylxanthine co-treated with Indomethacin co-treated with the compound] results in decreased expression of RPS27 mRNA (PMID 28628672)
- [INS protein co-treated with Dexamethasone co-treated with 1-Methyl-3-isobutylxanthine co-treated with Indomethacin co-treated with the compound] results in decreased expression of RPS2P32 mRNA (PMID 28628672)
- [INS protein co-treated with Dexamethasone co-treated with 1-Methyl-3-isobutylxanthine co-treated with Indomethacin co-treated with the compound] results in decreased expression of RPS6 mRNA (PMID 28628672)
- [INS protein co-treated with Dexamethasone co-treated with 1-Methyl-3-isobutylxanthine co-treated with Indomethacin co-treated with the compound] results in decreased expression of RPSA mRNA (PMID 28628672)
- [INS protein co-treated with Dexamethasone co-treated with 1-Methyl-3-isobutylxanthine co-treated with Indomethacin co-treated with the compound] results in decreased expression of RPTOR mRNA (PMID 28628672)
- [INS protein co-treated with Dexamethasone co-treated with 1-Methyl-3-isobutylxanthine co-treated with Indomethacin co-treated with the compound] results in decreased expression of RRBP1 mRNA (PMID 28628672)
- [INS protein co-treated with Dexamethasone co-treated with 1-Methyl-3-isobutylxanthine co-treated with Indomethacin co-treated with the compound] results in decreased expression of RSL1D1 mRNA (PMID 28628672)
- [INS protein co-treated with Dexamethasone co-treated with 1-Methyl-3-isobutylxanthine co-treated with Indomethacin co-treated with the compound] results in decreased expression of RUSC1 mRNA (PMID 28628672)
- [INS protein co-treated with Dexamethasone co-treated with 1-Methyl-3-isobutylxanthine co-treated with Indomethacin co-treated with the compound] results in decreased expression of RXRA mRNA (PMID 28628672)
- [INS protein co-treated with Dexamethasone co-treated with 1-Methyl-3-isobutylxanthine co-treated with Indomethacin co-treated with the compound] results in decreased expression of SCFD2 mRNA (PMID 28628672)
- [INS protein co-treated with Dexamethasone co-treated with 1-Methyl-3-isobutylxanthine co-treated with Indomethacin co-treated with the compound] results in decreased expression of SCRIB mRNA (PMID 28628672)
- [INS protein co-treated with Dexamethasone co-treated with 1-Methyl-3-isobutylxanthine co-treated with Indomethacin co-treated with the compound] results in decreased expression of SCUBE2 mRNA (PMID 28628672)
- [INS protein co-treated with Dexamethasone co-treated with 1-Methyl-3-isobutylxanthine co-treated with Indomethacin co-treated with the compound] results in decreased expression of SCUBE3 mRNA (PMID 28628672)
- [INS protein co-treated with Dexamethasone co-treated with 1-Methyl-3-isobutylxanthine co-treated with Indomethacin co-treated with the compound] results in decreased expression of SCYL1 mRNA (PMID 28628672)
- [INS protein co-treated with Dexamethasone co-treated with 1-Methyl-3-isobutylxanthine co-treated with Indomethacin co-treated with the compound] results in decreased expression of SDAD1 mRNA (PMID 28628672)
- [INS protein co-treated with Dexamethasone co-treated with 1-Methyl-3-isobutylxanthine co-treated with Indomethacin co-treated with the compound] results in decreased expression of SDHA mRNA (PMID 28628672)
- [INS protein co-treated with Dexamethasone co-treated with 1-Methyl-3-isobutylxanthine co-treated with Indomethacin co-treated with the compound] results in decreased expression of SELO mRNA (PMID 28628672)
- [INS protein co-treated with Dexamethasone co-treated with 1-Methyl-3-isobutylxanthine co-treated with Indomethacin co-treated with the compound] results in decreased expression of SEMA3B mRNA (PMID 28628672)
- [INS protein co-treated with Dexamethasone co-treated with 1-Methyl-3-isobutylxanthine co-treated with Indomethacin co-treated with the compound] results in decreased expression of SEMA3G mRNA (PMID 28628672)
- [INS protein co-treated with Dexamethasone co-treated with 1-Methyl-3-isobutylxanthine co-treated with Indomethacin co-treated with the compound] results in decreased expression of SEMA4G mRNA (PMID 28628672)
- [INS protein co-treated with Dexamethasone co-treated with 1-Methyl-3-isobutylxanthine co-treated with Indomethacin co-treated with the compound] results in decreased expression of SEPW1 mRNA (PMID 28628672)
- [INS protein co-treated with Dexamethasone co-treated with 1-Methyl-3-isobutylxanthine co-treated with Indomethacin co-treated with the compound] results in decreased expression of SETD5 mRNA (PMID 28628672)
- [INS protein co-treated with Dexamethasone co-treated with 1-Methyl-3-isobutylxanthine co-treated with Indomethacin co-treated with the compound] results in decreased expression of SET mRNA (PMID 28628672)
- [INS protein co-treated with Dexamethasone co-treated with 1-Methyl-3-isobutylxanthine co-treated with Indomethacin co-treated with the compound] results in decreased expression of SF1 mRNA (PMID 28628672)
- [INS protein co-treated with Dexamethasone co-treated with 1-Methyl-3-isobutylxanthine co-treated with Indomethacin co-treated with the compound] results in decreased expression of SFI1 mRNA (PMID 28628672)
- [INS protein co-treated with Dexamethasone co-treated with 1-Methyl-3-isobutylxanthine co-treated with Indomethacin co-treated with the compound] results in decreased expression of SFSWAP mRNA (PMID 28628672)
- [INS protein co-treated with Dexamethasone co-treated with 1-Methyl-3-isobutylxanthine co-treated with Indomethacin co-treated with the compound] results in decreased expression of SGSM2 mRNA (PMID 28628672)
- [INS protein co-treated with Dexamethasone co-treated with 1-Methyl-3-isobutylxanthine co-treated with Indomethacin co-treated with the compound] results in decreased expression of SH3KBP1 mRNA (PMID 28628672)
- [INS protein co-treated with Dexamethasone co-treated with 1-Methyl-3-isobutylxanthine co-treated with Indomethacin co-treated with the compound] results in decreased expression of SH3PXD2A mRNA (PMID 28628672)
- [INS protein co-treated with Dexamethasone co-treated with 1-Methyl-3-isobutylxanthine co-treated with Indomethacin co-treated with the compound] results in decreased expression of SHC1 mRNA (PMID 28628672)
- [INS protein co-treated with Dexamethasone co-treated with 1-Methyl-3-isobutylxanthine co-treated with Indomethacin co-treated with the compound] results in decreased expression of SLC25A10 mRNA (PMID 28628672)
- [INS protein co-treated with Dexamethasone co-treated with 1-Methyl-3-isobutylxanthine co-treated with Indomethacin co-treated with the compound] results in decreased expression of SLC25A18 mRNA (PMID 28628672)
- [INS protein co-treated with Dexamethasone co-treated with 1-Methyl-3-isobutylxanthine co-treated with Indomethacin co-treated with the compound] results in decreased expression of SLC35E1 mRNA (PMID 28628672)
- [INS protein co-treated with Dexamethasone co-treated with 1-Methyl-3-isobutylxanthine co-treated with Indomethacin co-treated with the compound] results in decreased expression of SLC35E4 mRNA (PMID 28628672)
- [INS protein co-treated with Dexamethasone co-treated with 1-Methyl-3-isobutylxanthine co-treated with Indomethacin co-treated with the compound] results in decreased expression of SLC35F2 mRNA (PMID 28628672)
- [INS protein co-treated with Dexamethasone co-treated with 1-Methyl-3-isobutylxanthine co-treated with Indomethacin co-treated with the compound] results in decreased expression of SLC38A5 mRNA (PMID 28628672)
- [INS protein co-treated with Dexamethasone co-treated with 1-Methyl-3-isobutylxanthine co-treated with Indomethacin co-treated with the compound] results in decreased expression of SLC6A17 mRNA (PMID 28628672)
- [INS protein co-treated with Dexamethasone co-treated with 1-Methyl-3-isobutylxanthine co-treated with Indomethacin co-treated with the compound] results in decreased expression of SLC7A6 mRNA (PMID 28628672)
- [INS protein co-treated with Dexamethasone co-treated with 1-Methyl-3-isobutylxanthine co-treated with Indomethacin co-treated with the compound] results in decreased expression of SLTM mRNA (PMID 28628672)
- [INS protein co-treated with Dexamethasone co-treated with 1-Methyl-3-isobutylxanthine co-treated with Indomethacin co-treated with the compound] results in decreased expression of SLX4 mRNA (PMID 28628672)
- [INS protein co-treated with Dexamethasone co-treated with 1-Methyl-3-isobutylxanthine co-treated with Indomethacin co-treated with the compound] results in decreased expression of SMCR8 mRNA (PMID 28628672)
- [INS protein co-treated with Dexamethasone co-treated with 1-Methyl-3-isobutylxanthine co-treated with Indomethacin co-treated with the compound] results in decreased expression of SMG1 mRNA (PMID 28628672)
- [INS protein co-treated with Dexamethasone co-treated with 1-Methyl-3-isobutylxanthine co-treated with Indomethacin co-treated with the compound] results in decreased expression of SNAI3-AS1 mRNA (PMID 28628672)
- [INS protein co-treated with Dexamethasone co-treated with 1-Methyl-3-isobutylxanthine co-treated with Indomethacin co-treated with the compound] results in decreased expression of SORD mRNA (PMID 28628672)
- [INS protein co-treated with Dexamethasone co-treated with 1-Methyl-3-isobutylxanthine co-treated with Indomethacin co-treated with the compound] results in decreased expression of SPATA13 mRNA (PMID 28628672)
- [INS protein co-treated with Dexamethasone co-treated with 1-Methyl-3-isobutylxanthine co-treated with Indomethacin co-treated with the compound] results in decreased expression of SPG7 mRNA (PMID 28628672)
- [INS protein co-treated with Dexamethasone co-treated with 1-Methyl-3-isobutylxanthine co-treated with Indomethacin co-treated with the compound] results in decreased expression of SPRY4 mRNA (PMID 28628672)
- [INS protein co-treated with Dexamethasone co-treated with 1-Methyl-3-isobutylxanthine co-treated with Indomethacin co-treated with the compound] results in decreased expression of SRRM2 mRNA (PMID 28628672)
- [INS protein co-treated with Dexamethasone co-treated with 1-Methyl-3-isobutylxanthine co-treated with Indomethacin co-treated with the compound] results in decreased expression of SRSF11 mRNA (PMID 28628672)
- [INS protein co-treated with Dexamethasone co-treated with 1-Methyl-3-isobutylxanthine co-treated with Indomethacin co-treated with the compound] results in decreased expression of ST6GALNAC4 mRNA (PMID 28628672)
- [INS protein co-treated with Dexamethasone co-treated with 1-Methyl-3-isobutylxanthine co-treated with Indomethacin co-treated with the compound] results in decreased expression of STAG3L1 mRNA (PMID 28628672)

Compound: bisphenol S (MeSH C543008)
